DIA2 (SGD:S000005606)
GO-CAM causal activity model. Organism: Saccharomyces cerevisiae S288C.

Annotated activities:
- DIA2 has DNA replication origin binding [PMID 16421250]
- DIA2 acts in protein-containing complex disassembly (part of mitotic DNA replication termination; input CMG complex) [PMID 25342810]
- DIA2 acts in regulation of DNA replication [PMID 16421250]
- DIA2 acts in invasive growth in response to glucose limitation [PMID 11063681]
- DIA2 acts in silent mating-type cassette heterochromatin formation [PMID 22844255]
- DIA2 acts in protein-containing complex disassembly (input CMG complex) [PMID 26255844]
- DIA2 acts in ubiquitin-dependent protein catabolic process [PMID 23129771]
- DIA2 acts in protein ubiquitination (part of mitotic DNA replication termination; input MCM7) [PMID 25342810]
- DIA2 acts in subtelomeric heterochromatin formation [PMID 22844255]
- DIA2 acts in SCF-dependent proteasomal ubiquitin-dependent protein catabolic process [PMID 19910927]
- DIA2 acts in protein ubiquitination [PMID 15620357]
Other statements:
- DIA2 (contributes to ubiquitin-protein transferase activity) [PMID 19910927]
- DIA2 (located in nuclear replication fork) [PMID 19910927]
- DIA2 (located in nucleus) [PMID 19858292]
- DIA2 (part of SCF ubiquitin ligase complex) [PMID 14747994]